Text mining of the figure suggests these Homo sapiens genes: PTEN, PDK1, BAD, MDM2

Caption: Activation of growth factor receptor protein tyrosine kinases results in autophosphorylation on tyrosine residues. PI3K is recruited to the membrane by directly binding to phosphotyrosine consensus residues of growth factor receptors or adaptors through one or both SH2 domains in the adaptor subunit. This leads to allosteric activation of the catalytic subunit. Activation results in production of the second messenger phosphatidylinositol (PtdIns)-3,4,5-trisphosphate (PIP3). The lipid product of PI3K, PIP3, recruits a subset of signaling proteins with pleckstrin homology (PH) domains to the membrane, including PDK1 and AKT. PTEN (a PI 3,4,5-P3 phosphatase) negatively regulates the PI3K/AKT pathway. Once activated, AKT mediates the activation and inhibition of several targets, resulting in cellular survival, growth and proliferation through various mechanisms.
Paper: Co-operating STAT5 and AKT signaling pathways in chronic myeloid leukemia and mastocytosis: possible new targets of therapy. Siham Bibi, et al. Haematologica. 2014 Mar;99(3):417-429. PMC3943304, Figure 5
Pathway figure: Activation of growth factor receptor protein tyrosine kinases results in autophosphorylation on tyrosine residues
